Deciphering the Properties and Functions of Glycoproteins Using Quantitative Proteomics
Deciphering the Properties and Functions of Glycoproteins Using Quantitative Proteomics. Senhan Xu, et al. J Proteome Res. 2023 Jun 2;22(6):1571-1588. PMC10243117, F2

Quantification of the dynamics of O-GlcNAcylated proteins through metabolic labeling using 13C6-glucose. (A) Hexosamine biosynthetic pathway (HBP) and the metabolic labeling strategy of UDP-GlcNAc from 13C6-glucose. Heavily labeled species are marked with an asterisk. (B) Workflow for analysis of protein O-GlcNAcylation, including isotopic labeling, sample preparation, and mass spectrometric analysis. (Adapted and modified from ref. (), with the permission from Elsevier under the terms of the Creative Commons CC-BY license, which permits unrestricted use, distribution, and reproduction in any medium, provided the original work is properly cited.).
